enilconazole
Xenopus laevis, Comparative Toxicogenomics Database, MeSH C017435

Interactions in context:
- enilconazole inhibits the reaction [[6-fluorotestosterone co-treated with Norgestrel] binds to and results in increased activity of AR.L protein] (PMID 33049310)
- enilconazole binds to and results in increased activity of ESR1.L protein (PMID 33049310)
- enilconazole binds to and results in increased activity of ESR2.L protein (PMID 33049310)
